20,21-diprenylterpendole C (cpd32305) in ModelSEED biochemistry

formula C42H57NO5, charge 0, mass 655.916; SMILES CC(C)=CCc1ccc2[nH]c3c(c2c1CC=C(C)C)C[C@@H]1CC[C@@]2(O)C45OC4C4OC(C=C(C)C)OC(C)(C)[C@H]4O[C@H]5CC[C@]2(C)[C@@]31C; InChIKey HXQRMKPANJZAHF-BJSYFTKBSA-N

MetaCyc CPD-17201

Formed in:
- 2 DMAPP + terpendole C => 2 PPi + 20,21-diprenylterpendole C (rxn42806)
Consumed in:
- 3 O2 + 3 Reduced flavin + 20,21-diprenylterpendole C <=> 4 H2O + 3 H+ + 3 Flavin + lolitrem B (rxn40510, EC 1.14.14.-)